Regulon: PsrA regulon
Species: Caulobacter sp. K31
Database: RegPrecise 3
Biological process: Fatty acid degradation
Effector: Oleate
Regulator family: TetR
Regulator locus tag: Caul_3323
Regulog: PsrA - Caulobacterales
Regulator type: Transcription factor
Regulation mode: repressor
Size: 30 genes in 21 operons
Method: comparative genomics reconstruction; positions are relative to the first gene's start codon

Regulated operons:
- fadA. Site: ATTCAAACTAACGTTTAAAG at -34 (score 5.4). Genes: fadA (Caul_4752): 3-ketoacyl-CoA thiolase (EC 2.3.1.16) @ Acetyl-CoA acetyltransferase (EC 2.3.1.9).
- fadB-fadD. Site: CTTCAAACAACCGTTCAAAA at -53 (score 5.4). Genes: fadB (Caul_0813): Enoyl-CoA hydratase (EC 4.2.1.17) / 3-hydroxyacyl-CoA dehydrogenase (EC 1.1.1.35) / 3-hydroxybutyryl-CoA epimerase (EC 5.1.2.3); fadD (Caul_0814): Long-chain-fatty-acid--CoA ligase (EC 6.2.1.3).
- Caul_4261. Site: ATCCGAACATCCGTTTGACT at -70 (score 5). Genes: Caul_4261: Bll1370 protein.
- Caul_1696. Site: CGTCAAACATCCGTTCGAGA at -29 (score 5). Genes: Caul_1696: Beta-ketoadipyl CoA thiolase (EC 2.3.1.-).
- Caul_0851. Site: ATTCAAACAAACGTTTAGCG at -28 (score 5.4). Genes: Caul_0851: Oxidoreductase, short-chain dehydrogenase/reductase family.
- fadD2. Site: GTTCGAACAGACGTTTGCAT at -97 (score 5). Genes: fadD2 (Caul_2153): Long-chain-fatty-acid--CoA ligase (EC 6.2.1.3).
- Caul_3321. Site: CTTCGAACAATCGTTCGAAA at -41 (score 5.5). Genes: Caul_3321: Bll6692 protein.
- Caul_1447-Caul_1446-Caul_1445. Site: TGACGAACGGACGTTTGAAT at -119 (score 4.8). Genes: Caul_1447: Acyl-CoA dehydrogenase family protein; Caul_1446: DSBA oxidoreductase; Caul_1445: Acyl-CoA dehydrogenase family protein.
- echH. Site: GTTCATACGCGTGTTTGAGT at -43 (score 5.2). Genes: echH (Caul_1349): Enoyl-CoA hydratase [valine degradation] (EC 4.2.1.17).
- Caul_4647-phhB. Site: GATCAAACAGTTGTTTGAGG at -25 (score 5.3). Genes: Caul_4647: HAD-superfamily hydrolase; phhB (Caul_4648): Pterin-4-alpha-carbinolamine dehydratase (EC 4.2.1.96).
- Caul_4649. Site: GTTCAAACTATCGTTTGAAT at -40 (score 5.8). Genes: Caul_4649: 2,5-dichloro-2,5-cyclohexadiene-1,4-diol dehydrogenase.
- paaI-Caul_0888. Site: GTTCAAACGCTCGTTAGACT at -26 (score 5.4). Genes: paaI (Caul_0887): Phenylacetic acid degradation protein paaI; Caul_0888: alpha/beta hydrolase fold protein.
- Caul_1346. Site: AATCAAACAACTGTTTACAA at -41 (score 5). Genes: Caul_1346: aldehyde dehydrogenase.
- Caul_1059. Site: AAGAAAACAACTGTTTGGCG at -34 (score 4.8). Genes: Caul_1059: Methylsuccinyl-CoA dehydrogenase, predicted by (Erb et al, 2007).
- acdH. Site: TTTCAAACAAGCGTTTGACA at -45 (score 5.9). Genes: acdH (Caul_4071): Acyl-CoA dehydrogenase (EC 1.3.99.3).
- Caul_2048-Caul_2049. Site: TTCCAAACGCTCGTTCGAAC at -82 (score 5.3). Genes: Caul_2048: Acyl-CoA dehydrogenase, long-chain specific (EC 1.3.99.13); Caul_2049: Acyl-CoA dehydrogenase family protein.
- Caul_0274. Site: CGCAAAACAAGTGTTTGAAG at -35 (score 5.2). Genes: Caul_0274: Acyl-CoA dehydrogenase, short-chain specific (EC 1.3.99.2).
- Caul_3066-Caul_3065-fabL. Site: CCTCAAACAACTGTTCGGGA at -30 (score 5). Genes: Caul_3066: Beta-lactamase class C and other penicillin binding proteins; Caul_3065: NADP-dependent quinone oxidoreductase, putative; fabL (Caul_3064): ENOYL-[ACYL-CARRIER-PROTEIN] REDUCTASE (fabL) (NADPH) (EC 1.3.1.9).
- Caul_4412. Site: TTTCGAACAAATGTTCGGGA at -30 (score 5). Genes: Caul_4412: Short-chain dehydrogenase/reductase SDR.
- Caul_3341-fadL. Site: AACCAAACACGCGTTTGAGG at -31 (score 5.1). Genes: Caul_3341: Oxidoreductase, short chain dehydrogenase/reductase family; fadL (Caul_3342): Long-chain fatty acid transport protein.
- paaI2. Site: AGTCAAACAAATGTTTGAAT at -42 (score 5.8). Genes: paaI2 (Caul_4897): Phenylacetic acid degradation protein paaI.
